Oxidative stress in sleep deprivation-induced reproductive dysfunction: A rationale for anti-oxidant intervention
The role of oxidative stress in sleep deprivation-induced reproductive dysfunction: A rationale for anti-oxidant intervention. Keke Chen, et al. Iran J Basic Med Sci. 2026;29(2). PMC13090943, F2

Schematic representation of potential mechanisms by which sleep deprivation leads to male reproductive disorders, with sleep deprivation-induced oxidative stress being a major pathway
